1-nitropropane
Rattus norvegicus, Comparative Toxicogenomics Database, MeSH C035314

1-nitropropane results in increased expression of mRNA:
- Abcb1b, Acmsd, Aen, Aldh1a1, ALDH1A4, Apoa2, Apoc3, Atp6v1d, Bax, Ccng1, Cyp4f5, Fas, Fhit, Hsd17b6, Mgmt, Nupr1, Or2at1, Rhobtb2, Slc16a10, Spink1, Sulf2, Sult2a1 (PMID 17070881)

1-nitropropane results in decreased expression of mRNA:
- Acsl3, Akr7a3, Apoa4, Btg2, C7, Cblc, Cd276, Cdkn1a, Cpq, Cryab, Cyp2c13, Ddah1, Epcam, Ephx1, Gria3, Gstm1, Il2ra, Pbsn, Phlda3, Serpina7, Sugct, Zmat3 (PMID 17070881)
